delphinidin 3-rhamnoglucoside (cpd24732) in ModelSEED biochemistry

formula C27H30O16, charge 0, mass 610.0; SMILES C[C@@H]1O[C@@H](OC[C@H]2O[C@@H](Oc3cc4c([O-])cc(O)cc4[o+]c3-c3cc(O)c(O)c(O)c3)[C@H](O)[C@@H](O)[C@@H]2O)[C@H](O)[C@H](O)[C@H]1O; InChIKey PLKUTZNSKRWCCA-LTSKFBHWSA-N

Synonyms: delphinidin 3-O-rutinoside; delphinidin 3-rutinoside; tulipanin

MetaCyc CPD-7145

Formed in:
- UDP-L-rhamnose + Mirtillin <=> UDP + H+ + delphinidin 3-rhamnoglucoside (rxn46568)
Consumed in:
- delphinidin 3-rhamnoglucoside + 1-O-4-hydroxybenzoyl-beta-D-glucose <=> H+ + 4-Hydroxybenzoate + bisdeacylplatyconin (rxn44198)